Reaction: UDP-D-galactose + D-Galactosylceramide <-> UDP + Digalactosylceramide (SABIO-RK)
Pathways: Sphingolipid metabolism
KEGG Reaction: R04016